myosmine
Capra hircus, Comparative Toxicogenomics Database, MeSH C002398

Effects on cell and tissue processes:
- myosmine results in decreased musculoskeletal movement, in Fetus, Musculoskeletal System (PMID 23603380)
